One subsystem of OptFlux repository model iCyh755, a genome-scale metabolic model of an organism that the file does not name: 1 reaction and 4 genes.
The model file names no subsystems; reactions are grouped by the subsystem or pathway that their identifiers have in BiGG, VMH, KEGG or MetaCyc, so a group may be only a fragment of its pathway.

reaction | equation | compartment | EC | gene rule | PMID
UDP galactose:undecaprenyl-phosphate galactose phosphotransferase | UDP-galactose + Undecaprenylphosphate ⇌ UMP + alpha-D-Galactosyl-diphosphoundecaprenol | cytosol | 2.7.8.6 | (Cyan8802_1592 or Cyan8802_2744 or Cyan8802_3319) and (Cyan8802_4446) | -

Subsystem: succinoglycan biosynthesis